3-chlorocatechol degradation I (ortho)

Organisms with evidence: Cupriavidus pinatubonensis JMP134, Pseudomonas putida, Pseudomonas sp. P51, Pseudomonas knackmussii, Pseudomonas reinekei, Paraburkholderia phenoliruptrix, Sphingobium indicum, Corynebacterium glutamicum ATCC 13032, Rhizobium sp. MTP-10005, Rhodococcus jostii RHA1, Rhodococcus opacus, Sphingobium chlorophenolicum, Hydrogenophaga intermedia
Source: MetaCyc
The source copy stores no step order; order and directions below are inferred from shared metabolites.

Identifier: PWY-6089
Pathway class: 3-Chlorocatechol Degradation
Expected taxonomic range: Bacteria
Key reactions: 3-chlorocatechol 1,2-dioxygenase

Reactions in order:
1. 3-chlorocatechol + oxygen => 2 H+ + 2-chloro-cis,cis-muconate (EC 1.13.11.M6; RXN-9860)
   enzyme: 3-chlorocatechol 1,2-dioxygenase [Ralstonia eutropha], encoded by tfdC (Reut_D6466); cofactors: Fe3+
   enzyme: 3-chlorocatechol 1,2-dioxygenase, gene not recorded
   enzyme: 3-chlorocatechol 1,2-dioxygenase [Pseudomonas putida], encoded by clcA (P11451); cofactors: Fe3+
   enzyme: 3-chlorocatechol 1,2-dioxygenase, encoded by clcA2 (Q8G9L3); cofactors: Fe3+
   enzyme: 3-chlorocatechol 1,2-dioxygenase [Pseudomonas sp. P51], encoded by tcbC (P27098)
2. 2-chloro-cis,cis-muconate + H+ <=> (+)-5-chloromuconolactone (EC 5.5.1.7; RXN-9867)
   enzyme: 2-chloro-cis,cis-muconate cycloisomerase [Ralstonia eutropha], encoded by tfdDI (Reut_D6465); cofactors: Mn2+
   enzyme: (+)-5-chloromuconolactonelyase (decyclizing), gene not recorded (protein chloromuconate cycloisomerase)
   enzyme: 2-chloro-cis,cis-muconate cycloisomerase [Pseudomonas sp. P51], encoded by tcbD (P27099)
   enzyme: (+)-5-chloromuconate cycloisomerase, gene not recorded (protein chloromuconate cycloisomerase subunit)
   enzyme: 2-chloro-cis,cis-muconate cycloisomerase [Pseudomonas knackmussii], encoded by clcB (Q706U0)
   enzyme: 2-chloromuconate cycloisomerase, encoded by clcB2 (Q8G9L1); cofactors: Mn2+
3. (+)-5-chloromuconolactone => H+ + trans-dienelactone + chloride (RXN-9894)
   enzyme: (+)-5-chloromuconolactone dehalogenase [Pseudomonas knackmussii], encoded by clcB (Q706U0)
   enzyme: (+)-5-chloromuconolactone dehalogenase [Pseudomonas sp. P51], encoded by tcbD (P27099)
   enzyme: (+)-5-chloromuconolactone dehalogenase [Ralstonia eutropha], encoded by tfdDI (Reut_D6465)
4. trans-dienelactone + H2O => H+ + 2-maleylacetate (EC 3.1.1.45; RXN-9868)
   enzyme: trans-4-carboxymethylenebut-2-en-4-olide lactonohydrolase, gene not recorded (protein trans-dienelactone hydrolase subunit); cofactors: Zn2+; inhibited by EDTA
   enzyme: trans-dienelactone hydrolase [Ralstonia eutropha], encoded by tfdEI (Reut_D6464)
   enzyme: trans-dienelactone hydrolase [Pseudomonas knackmussii], encoded by clcD (P0A115)
   enzyme: trans-dienelactone hydrolase [Pseudomonas sp. P51], encoded by tcbE (P27100)
   enzyme: trans-dienelactone hydrolase [Pseudomonas reinekei], encoded by ccaC
5. 2-maleylacetate + NAD(P)H + H+ => 3-oxoadipate + NAD(P)+ (EC 1.3.1.32; MALEYLACETATE-REDUCTASE-RXN)
   enzyme: maleylacetate reductase, encoded by pnpE (C1I208)
   enzyme: maleylacetate reductase [Burkholderia phenoliruptrix], encoded by tftE (Q45072)
   enzyme: 2-maleylacetate reductase [Ralstonia eutropha], encoded by tcpD (Q471H8)
   enzyme: maleylacetate reductase [Sphingobium japonicum], encoded by linF (SJA_C2-04820)
   enzyme: 2-maleylacetate reductase, encoded by clcE
   enzyme: maleylacetate reductase [Pseudomonas knackmussii], encoded by clcE (O30847)
   enzyme: maleylacetate reductase [Ralstonia eutropha], encoded by tfdFI (Reut_D6463)
   enzyme: maleylacetate reductase [Corynebacterium glutamicum], encoded by Cgl1159 (Q8NR93), Cgl3057 (Q8NL91)
   enzyme: maleylacetate reductase [Rhizobium sp. MTP-10005], encoded by graC (A1IIX4)
   enzyme: maleylacetate reductase [Rhodococcus jostii], encoded by tsdD (Q0SFL7)
   enzyme: maleylacetate reductase [Rhodococcus opacus], encoded by macA (O84992)
   enzyme: 2-maleylacetate reductase [Pseudomonas sp. P51], encoded by tcbF (P27101)
   enzyme: maleylacetate reductase [Sphingobium chlorophenolicum], encoded by pcpE (Q8KN40)
   enzyme: 2-maleylacetate reductase [Hydrogenophaga intermedia], encoded by MAR

Genes (26): tfdC, clcA, clcA2, tcbC, tfdDI, tcbD, clcB, clcB2, tfdEI, clcD, tcbE, ccaC, pnpE, tftE, tcpD, linF, clcE, tfdFI, Cgl1159, graC, tsdD, macA, tcbF, pcpE, Cgl3057, MAR
